Chenodeoxycholic Acid (part 9 of 11)
Homo sapiens, Comparative Toxicogenomics Database, MeSH D002635

- [Glycochenodeoxycholic Acid co-treated with Deoxycholic Acid co-treated with Chenodeoxycholic Acid co-treated with Glycodeoxycholic Acid co-treated with Glycocholic Acid co-treated with Tartrazine] results in increased expression of PIK3C2A mRNA (PMID 33819548)
- [Glycochenodeoxycholic Acid co-treated with Deoxycholic Acid co-treated with Chenodeoxycholic Acid co-treated with Glycodeoxycholic Acid co-treated with Glycocholic Acid co-treated with Triclosan] results in decreased expression of PIK3C2A mRNA (PMID 33819548)
- [Glycochenodeoxycholic Acid co-treated with Deoxycholic Acid co-treated with Chenodeoxycholic Acid co-treated with Glycodeoxycholic Acid co-treated with Glycocholic Acid] results in increased expression of PIK3C2A mRNA (PMID 33819548)
- [Cyclosporine co-treated with Glycochenodeoxycholic Acid co-treated with Deoxycholic Acid co-treated with Chenodeoxycholic Acid co-treated with Glycodeoxycholic Acid co-treated with Glycocholic Acid] results in decreased expression of PIK3C2B mRNA (PMID 32152650)
- [nefazodone co-treated with Glycochenodeoxycholic Acid co-treated with Deoxycholic Acid co-treated with Chenodeoxycholic Acid co-treated with Glycodeoxycholic Acid co-treated with Glycocholic Acid] results in decreased expression of PIK3C2B mRNA (PMID 32152650)
- [Atazanavir Sulfate co-treated with Glycochenodeoxycholic Acid co-treated with Deoxycholic Acid co-treated with Chenodeoxycholic Acid co-treated with Glycodeoxycholic Acid co-treated with Glycocholic Acid] results in decreased expression of PIK3C2G mRNA (PMID 32152650)
- [Cyclosporine co-treated with Glycochenodeoxycholic Acid co-treated with Deoxycholic Acid co-treated with Chenodeoxycholic Acid co-treated with Glycodeoxycholic Acid co-treated with Glycocholic Acid] results in decreased expression of PIK3C2G mRNA (PMID 32152650)
- [Glycochenodeoxycholic Acid co-treated with Deoxycholic Acid co-treated with Chenodeoxycholic Acid co-treated with Glycodeoxycholic Acid co-treated with Glycocholic Acid co-treated with Acetaminophen] results in decreased expression of PIK3C2G mRNA (PMID 33819548)
- [Glycochenodeoxycholic Acid co-treated with Deoxycholic Acid co-treated with Chenodeoxycholic Acid co-treated with Glycodeoxycholic Acid co-treated with Glycocholic Acid co-treated with Tartrazine] results in decreased expression of PIK3C2G mRNA (PMID 33819548)
- [Glycochenodeoxycholic Acid co-treated with Deoxycholic Acid co-treated with Chenodeoxycholic Acid co-treated with Glycodeoxycholic Acid co-treated with Glycocholic Acid co-treated with Triclosan] results in decreased expression of PIK3C2G mRNA (PMID 33819548)
- [Glycochenodeoxycholic Acid co-treated with Deoxycholic Acid co-treated with Chenodeoxycholic Acid co-treated with Glycodeoxycholic Acid co-treated with Glycocholic Acid] results in decreased expression of PIK3C2G mRNA (PMID 33819548)
- [nefazodone co-treated with Glycochenodeoxycholic Acid co-treated with Deoxycholic Acid co-treated with Chenodeoxycholic Acid co-treated with Glycodeoxycholic Acid co-treated with Glycocholic Acid] results in decreased expression of PIK3C2G mRNA (PMID 32152650)
- [Cyclosporine co-treated with Glycochenodeoxycholic Acid co-treated with Deoxycholic Acid co-treated with Chenodeoxycholic Acid co-treated with Glycodeoxycholic Acid co-treated with Glycocholic Acid] results in decreased expression of PIK3C3 mRNA (PMID 32152650)
- [nefazodone co-treated with Glycochenodeoxycholic Acid co-treated with Deoxycholic Acid co-treated with Chenodeoxycholic Acid co-treated with Glycodeoxycholic Acid co-treated with Glycocholic Acid] results in decreased expression of PIK3C3 mRNA (PMID 32152650)
- [Atazanavir Sulfate co-treated with Glycochenodeoxycholic Acid co-treated with Deoxycholic Acid co-treated with Chenodeoxycholic Acid co-treated with Glycodeoxycholic Acid co-treated with Glycocholic Acid] results in decreased expression of PIK3R1 mRNA (PMID 32152650)
- [Cyclosporine co-treated with Glycochenodeoxycholic Acid co-treated with Deoxycholic Acid co-treated with Chenodeoxycholic Acid co-treated with Glycodeoxycholic Acid co-treated with Glycocholic Acid] results in decreased expression of PIK3R1 mRNA (PMID 32152650)
- [nefazodone co-treated with Glycochenodeoxycholic Acid co-treated with Deoxycholic Acid co-treated with Chenodeoxycholic Acid co-treated with Glycodeoxycholic Acid co-treated with Glycocholic Acid] results in decreased expression of PIK3R1 mRNA (PMID 32152650)
- [Glycochenodeoxycholic Acid co-treated with Deoxycholic Acid co-treated with Chenodeoxycholic Acid co-treated with Glycodeoxycholic Acid co-treated with Glycocholic Acid co-treated with Acetaminophen] results in increased expression of PIK3R3 mRNA (PMID 33819548)
- [Glycochenodeoxycholic Acid co-treated with Deoxycholic Acid co-treated with Chenodeoxycholic Acid co-treated with Glycodeoxycholic Acid co-treated with Glycocholic Acid co-treated with Tartrazine] results in increased expression of PIK3R3 mRNA (PMID 33819548)
- [Glycochenodeoxycholic Acid co-treated with Deoxycholic Acid co-treated with Chenodeoxycholic Acid co-treated with Glycodeoxycholic Acid co-treated with Glycocholic Acid co-treated with Triclosan] results in increased expression of PIK3R3 mRNA (PMID 33819548)
- [Triclosan co-treated with Glycochenodeoxycholic Acid co-treated with Deoxycholic Acid co-treated with Chenodeoxycholic Acid co-treated with Glycodeoxycholic Acid co-treated with Glycocholic Acid] results in decreased expression of PIPOX mRNA (PMID 34589561)
- [Glycochenodeoxycholic Acid co-treated with Deoxycholic Acid co-treated with Chenodeoxycholic Acid co-treated with Glycodeoxycholic Acid co-treated with Glycocholic Acid] results in decreased expression of PKLR mRNA (PMID 34589561)
- [Triclosan co-treated with Glycochenodeoxycholic Acid co-treated with Deoxycholic Acid co-treated with Chenodeoxycholic Acid co-treated with Glycodeoxycholic Acid co-treated with Glycocholic Acid] results in decreased expression of PKLR mRNA (PMID 34589561)
- [6-hydroxy-5-((p- sulfophenyl)azo)-2-naphthalenesulfonic acid disodium salt co-treated with Glycochenodeoxycholic Acid co-treated with Deoxycholic Acid co-treated with Chenodeoxycholic Acid co-treated with Glycodeoxycholic Acid co-treated with Glycocholic Acid] results in decreased expression of PLAC8 mRNA (PMID 34589561)
- [6-hydroxy-5-((p- sulfophenyl)azo)-2-naphthalenesulfonic acid disodium salt co-treated with Glycochenodeoxycholic Acid co-treated with Deoxycholic Acid co-treated with Chenodeoxycholic Acid co-treated with Glycodeoxycholic Acid co-treated with Glycocholic Acid] results in increased expression of PNLIPRP3 mRNA (PMID 34589561)
- [Tartrazine co-treated with Glycochenodeoxycholic Acid co-treated with Deoxycholic Acid co-treated with Chenodeoxycholic Acid co-treated with Glycodeoxycholic Acid co-treated with Glycocholic Acid] results in increased expression of PNLIPRP3 mRNA (PMID 34589561)
- pyrazolanthrone inhibits the reaction [Chenodeoxycholic Acid results in decreased expression of PON1 mRNA] (PMID 16269825)
- [Glycochenodeoxycholic Acid co-treated with Deoxycholic Acid co-treated with Chenodeoxycholic Acid co-treated with Glycodeoxycholic Acid co-treated with Glycocholic Acid co-treated with 6-hydroxy-5-((p- sulfophenyl)azo)-2-naphthalenesulfonic acid disodium salt] results in increased expression of PPARA mRNA (PMID 33819548)
- [Glycochenodeoxycholic Acid co-treated with Deoxycholic Acid co-treated with Chenodeoxycholic Acid co-treated with Glycodeoxycholic Acid co-treated with Glycocholic Acid co-treated with Atazanavir Sulfate] results in decreased expression of PPARA mRNA (PMID 33819548)
- [Glycochenodeoxycholic Acid co-treated with Deoxycholic Acid co-treated with Chenodeoxycholic Acid co-treated with Glycodeoxycholic Acid co-treated with Glycocholic Acid co-treated with Cyclosporine] results in decreased expression of PPARA mRNA (PMID 33819548)
- [Glycochenodeoxycholic Acid co-treated with Deoxycholic Acid co-treated with Chenodeoxycholic Acid co-treated with Glycodeoxycholic Acid co-treated with Glycocholic Acid co-treated with nefazodone] results in decreased expression of PPARA mRNA (PMID 33819548)
- [Acetaminophen co-treated with Glycochenodeoxycholic Acid co-treated with Deoxycholic Acid co-treated with Chenodeoxycholic Acid co-treated with Glycodeoxycholic Acid co-treated with Glycocholic Acid] results in increased expression of PPM1L mRNA (PMID 34589561)
- [Glycochenodeoxycholic Acid co-treated with Deoxycholic Acid co-treated with Chenodeoxycholic Acid co-treated with Glycodeoxycholic Acid co-treated with Glycocholic Acid] results in decreased expression of PPP1R1A mRNA (PMID 34589561)
- [Triclosan co-treated with Glycochenodeoxycholic Acid co-treated with Deoxycholic Acid co-treated with Chenodeoxycholic Acid co-treated with Glycodeoxycholic Acid co-treated with Glycocholic Acid] results in decreased expression of PPP1R1A mRNA (PMID 34589561)
- [Glycochenodeoxycholic Acid co-treated with Deoxycholic Acid co-treated with Chenodeoxycholic Acid co-treated with Glycodeoxycholic Acid co-treated with Glycocholic Acid co-treated with Acetaminophen] results in increased expression of PPP1R3C mRNA (PMID 33819548)
- [Glycochenodeoxycholic Acid co-treated with Deoxycholic Acid co-treated with Chenodeoxycholic Acid co-treated with Glycodeoxycholic Acid co-treated with Glycocholic Acid co-treated with Atazanavir Sulfate] results in decreased expression of PPP1R3C mRNA (PMID 33819548)
- [Glycochenodeoxycholic Acid co-treated with Deoxycholic Acid co-treated with Chenodeoxycholic Acid co-treated with Glycodeoxycholic Acid co-treated with Glycocholic Acid co-treated with Cyclosporine] results in decreased expression of PPP1R3C mRNA (PMID 33819548)
- [Glycochenodeoxycholic Acid co-treated with Deoxycholic Acid co-treated with Chenodeoxycholic Acid co-treated with Glycodeoxycholic Acid co-treated with Glycocholic Acid co-treated with nefazodone] results in decreased expression of PPP1R3C mRNA (PMID 33819548)
- [Glycochenodeoxycholic Acid co-treated with Deoxycholic Acid co-treated with Chenodeoxycholic Acid co-treated with Glycodeoxycholic Acid co-treated with Glycocholic Acid co-treated with Tartrazine] results in decreased expression of PPP1R3C mRNA (PMID 33819548)
- [6-hydroxy-5-((p- sulfophenyl)azo)-2-naphthalenesulfonic acid disodium salt co-treated with Glycochenodeoxycholic Acid co-treated with Deoxycholic Acid co-treated with Chenodeoxycholic Acid co-treated with Glycodeoxycholic Acid co-treated with Glycocholic Acid] results in decreased expression of PRKAR2B mRNA (PMID 34589561)
- [Glycochenodeoxycholic Acid co-treated with Deoxycholic Acid co-treated with Chenodeoxycholic Acid co-treated with Glycodeoxycholic Acid co-treated with Glycocholic Acid co-treated with 6-hydroxy-5-((p- sulfophenyl)azo)-2-naphthalenesulfonic acid disodium salt] results in increased expression of PRKD3 mRNA (PMID 33819548)
- [Glycochenodeoxycholic Acid co-treated with Deoxycholic Acid co-treated with Chenodeoxycholic Acid co-treated with Glycodeoxycholic Acid co-treated with Glycocholic Acid co-treated with Acetaminophen] results in increased expression of PRKD3 mRNA (PMID 33819548)
- [Glycochenodeoxycholic Acid co-treated with Deoxycholic Acid co-treated with Chenodeoxycholic Acid co-treated with Glycodeoxycholic Acid co-treated with Glycocholic Acid co-treated with Tartrazine] results in increased expression of PRKD3 mRNA (PMID 33819548)
- [Glycochenodeoxycholic Acid co-treated with Deoxycholic Acid co-treated with Chenodeoxycholic Acid co-treated with Glycodeoxycholic Acid co-treated with Glycocholic Acid co-treated with Triclosan] results in increased expression of PRKD3 mRNA (PMID 33819548)
- [Glycochenodeoxycholic Acid co-treated with Deoxycholic Acid co-treated with Chenodeoxycholic Acid co-treated with Glycodeoxycholic Acid co-treated with Glycocholic Acid] results in increased expression of PTGFR mRNA (PMID 34589561)
- [SLCO1B3 protein results in increased transport of Chenodeoxycholic Acid] which results in increased expression of PTGS2 mRNA (PMID 18648741)
- [Tartrazine co-treated with Glycochenodeoxycholic Acid co-treated with Deoxycholic Acid co-treated with Chenodeoxycholic Acid co-treated with Glycodeoxycholic Acid co-treated with Glycocholic Acid] results in increased expression of PTGS2 mRNA (PMID 34589561)
- [Acetaminophen co-treated with Glycochenodeoxycholic Acid co-treated with Deoxycholic Acid co-treated with Chenodeoxycholic Acid co-treated with Glycodeoxycholic Acid co-treated with Glycocholic Acid] results in increased expression of PTX3 mRNA (PMID 34589561)
- [Tartrazine co-treated with Glycochenodeoxycholic Acid co-treated with Deoxycholic Acid co-treated with Chenodeoxycholic Acid co-treated with Glycodeoxycholic Acid co-treated with Glycocholic Acid] results in increased expression of PTX3 mRNA (PMID 34589561)
- [6-hydroxy-5-((p- sulfophenyl)azo)-2-naphthalenesulfonic acid disodium salt co-treated with Glycochenodeoxycholic Acid co-treated with Deoxycholic Acid co-treated with Chenodeoxycholic Acid co-treated with Glycodeoxycholic Acid co-treated with Glycocholic Acid] results in increased expression of QPCT mRNA (PMID 34589561)
- [Acetaminophen co-treated with Glycochenodeoxycholic Acid co-treated with Deoxycholic Acid co-treated with Chenodeoxycholic Acid co-treated with Glycodeoxycholic Acid co-treated with Glycocholic Acid] results in increased expression of QPCT mRNA (PMID 34589561)
- [Atazanavir Sulfate co-treated with Glycochenodeoxycholic Acid co-treated with Deoxycholic Acid co-treated with Chenodeoxycholic Acid co-treated with Glycodeoxycholic Acid co-treated with Glycocholic Acid] results in increased expression of RALA mRNA (PMID 32152650)
- [Cyclosporine co-treated with Glycochenodeoxycholic Acid co-treated with Deoxycholic Acid co-treated with Chenodeoxycholic Acid co-treated with Glycodeoxycholic Acid co-treated with Glycocholic Acid] results in increased expression of RALA mRNA (PMID 32152650)
- [nefazodone co-treated with Glycochenodeoxycholic Acid co-treated with Deoxycholic Acid co-treated with Chenodeoxycholic Acid co-treated with Glycodeoxycholic Acid co-treated with Glycocholic Acid] results in increased expression of RALA mRNA (PMID 32152650)
- [Cyclosporine co-treated with Glycochenodeoxycholic Acid co-treated with Deoxycholic Acid co-treated with Chenodeoxycholic Acid co-treated with Glycodeoxycholic Acid co-treated with Glycocholic Acid] results in decreased expression of RAP1A mRNA (PMID 32152650)
- [nefazodone co-treated with Glycochenodeoxycholic Acid co-treated with Deoxycholic Acid co-treated with Chenodeoxycholic Acid co-treated with Glycodeoxycholic Acid co-treated with Glycocholic Acid] results in decreased expression of RAP1A mRNA (PMID 32152650)
- [Glycochenodeoxycholic Acid co-treated with Deoxycholic Acid co-treated with Chenodeoxycholic Acid co-treated with Glycodeoxycholic Acid co-treated with Glycocholic Acid co-treated with 6-hydroxy-5-((p- sulfophenyl)azo)-2-naphthalenesulfonic acid disodium salt] results in increased expression of RARA mRNA (PMID 33819548)
- [Glycochenodeoxycholic Acid co-treated with Deoxycholic Acid co-treated with Chenodeoxycholic Acid co-treated with Glycodeoxycholic Acid co-treated with Glycocholic Acid co-treated with Tartrazine] results in increased expression of RARA mRNA (PMID 33819548)
- [Glycochenodeoxycholic Acid co-treated with Deoxycholic Acid co-treated with Chenodeoxycholic Acid co-treated with Glycodeoxycholic Acid co-treated with Glycocholic Acid] results in increased expression of RARA mRNA (PMID 33819548)
- [Glycochenodeoxycholic Acid co-treated with Deoxycholic Acid co-treated with Chenodeoxycholic Acid co-treated with Glycodeoxycholic Acid co-treated with Glycocholic Acid co-treated with 6-hydroxy-5-((p- sulfophenyl)azo)-2-naphthalenesulfonic acid disodium salt] results in increased expression of RASD1 mRNA (PMID 33819548)
- [Glycochenodeoxycholic Acid co-treated with Deoxycholic Acid co-treated with Chenodeoxycholic Acid co-treated with Glycodeoxycholic Acid co-treated with Glycocholic Acid co-treated with Acetaminophen] results in increased expression of RASD1 mRNA (PMID 33819548)
- [Glycochenodeoxycholic Acid co-treated with Deoxycholic Acid co-treated with Chenodeoxycholic Acid co-treated with Glycodeoxycholic Acid co-treated with Glycocholic Acid co-treated with Tartrazine] results in increased expression of RASD1 mRNA (PMID 33819548)
- [6-hydroxy-5-((p- sulfophenyl)azo)-2-naphthalenesulfonic acid disodium salt co-treated with Glycochenodeoxycholic Acid co-treated with Deoxycholic Acid co-treated with Chenodeoxycholic Acid co-treated with Glycodeoxycholic Acid co-treated with Glycocholic Acid] results in increased expression of RASGRP1 mRNA (PMID 34589561)
- [Glycochenodeoxycholic Acid co-treated with Deoxycholic Acid co-treated with Chenodeoxycholic Acid co-treated with Glycodeoxycholic Acid co-treated with Glycocholic Acid co-treated with 6-hydroxy-5-((p- sulfophenyl)azo)-2-naphthalenesulfonic acid disodium salt] results in decreased expression of RDH16 mRNA (PMID 33819548)
- [Glycochenodeoxycholic Acid co-treated with Deoxycholic Acid co-treated with Chenodeoxycholic Acid co-treated with Glycodeoxycholic Acid co-treated with Glycocholic Acid co-treated with Acetaminophen] results in decreased expression of RDH16 mRNA (PMID 33819548)
- [Glycochenodeoxycholic Acid co-treated with Deoxycholic Acid co-treated with Chenodeoxycholic Acid co-treated with Glycodeoxycholic Acid co-treated with Glycocholic Acid co-treated with Cyclosporine] results in decreased expression of RDH16 mRNA (PMID 33819548)
- [Glycochenodeoxycholic Acid co-treated with Deoxycholic Acid co-treated with Chenodeoxycholic Acid co-treated with Glycodeoxycholic Acid co-treated with Glycocholic Acid co-treated with nefazodone] results in decreased expression of RDH16 mRNA (PMID 33819548)
- [Glycochenodeoxycholic Acid co-treated with Deoxycholic Acid co-treated with Chenodeoxycholic Acid co-treated with Glycodeoxycholic Acid co-treated with Glycocholic Acid co-treated with Tartrazine] results in decreased expression of RDH16 mRNA (PMID 33819548)
- [Glycochenodeoxycholic Acid co-treated with Deoxycholic Acid co-treated with Chenodeoxycholic Acid co-treated with Glycodeoxycholic Acid co-treated with Glycocholic Acid co-treated with Acetaminophen] results in decreased expression of REEP5 mRNA (PMID 33819548)
- [Glycochenodeoxycholic Acid co-treated with Deoxycholic Acid co-treated with Chenodeoxycholic Acid co-treated with Glycodeoxycholic Acid co-treated with Glycocholic Acid co-treated with Atazanavir Sulfate] results in decreased expression of REEP5 mRNA (PMID 33819548)
- [Glycochenodeoxycholic Acid co-treated with Deoxycholic Acid co-treated with Chenodeoxycholic Acid co-treated with Glycodeoxycholic Acid co-treated with Glycocholic Acid co-treated with Cyclosporine] results in decreased expression of REEP5 mRNA (PMID 33819548)
- [Glycochenodeoxycholic Acid co-treated with Deoxycholic Acid co-treated with Chenodeoxycholic Acid co-treated with Glycodeoxycholic Acid co-treated with Glycocholic Acid co-treated with nefazodone] results in decreased expression of REEP5 mRNA (PMID 33819548)
- [Atazanavir Sulfate co-treated with Glycochenodeoxycholic Acid co-treated with Deoxycholic Acid co-treated with Chenodeoxycholic Acid co-treated with Glycodeoxycholic Acid co-treated with Glycocholic Acid] results in increased expression of RIPK1 mRNA (PMID 32152650)
- [Cyclosporine co-treated with Glycochenodeoxycholic Acid co-treated with Deoxycholic Acid co-treated with Chenodeoxycholic Acid co-treated with Glycodeoxycholic Acid co-treated with Glycocholic Acid] results in increased expression of RIPK1 mRNA (PMID 32152650)
- [nefazodone co-treated with Glycochenodeoxycholic Acid co-treated with Deoxycholic Acid co-treated with Chenodeoxycholic Acid co-treated with Glycodeoxycholic Acid co-treated with Glycocholic Acid] results in increased expression of RIPK1 mRNA (PMID 32152650)
- [Cyclosporine co-treated with Glycochenodeoxycholic Acid co-treated with Deoxycholic Acid co-treated with Chenodeoxycholic Acid co-treated with Glycodeoxycholic Acid co-treated with Glycocholic Acid] results in increased expression of RRAS2 mRNA (PMID 32152650)
- [nefazodone co-treated with Glycochenodeoxycholic Acid co-treated with Deoxycholic Acid co-treated with Chenodeoxycholic Acid co-treated with Glycodeoxycholic Acid co-treated with Glycocholic Acid] results in increased expression of RRAS2 mRNA (PMID 32152650)
- [6-hydroxy-5-((p- sulfophenyl)azo)-2-naphthalenesulfonic acid disodium salt co-treated with Glycochenodeoxycholic Acid co-treated with Deoxycholic Acid co-treated with Chenodeoxycholic Acid co-treated with Glycodeoxycholic Acid co-treated with Glycocholic Acid] results in decreased expression of RRM2 mRNA (PMID 34589561)
- [Triclosan co-treated with Glycochenodeoxycholic Acid co-treated with Deoxycholic Acid co-treated with Chenodeoxycholic Acid co-treated with Glycodeoxycholic Acid co-treated with Glycocholic Acid] results in increased expression of RSAD2 mRNA (PMID 34589561)
- [6-hydroxy-5-((p- sulfophenyl)azo)-2-naphthalenesulfonic acid disodium salt co-treated with Glycochenodeoxycholic Acid co-treated with Deoxycholic Acid co-treated with Chenodeoxycholic Acid co-treated with Glycodeoxycholic Acid co-treated with Glycocholic Acid] results in increased expression of RTP3 mRNA (PMID 34589561)
- [Glycochenodeoxycholic Acid co-treated with Deoxycholic Acid co-treated with Chenodeoxycholic Acid co-treated with Glycodeoxycholic Acid co-treated with Glycocholic Acid] results in increased expression of RTP3 mRNA (PMID 34589561)
- [Cyclosporine co-treated with Glycochenodeoxycholic Acid co-treated with Deoxycholic Acid co-treated with Chenodeoxycholic Acid co-treated with Glycodeoxycholic Acid co-treated with Glycocholic Acid] results in decreased expression of SCARB1 mRNA (PMID 32152650)
- [nefazodone co-treated with Glycochenodeoxycholic Acid co-treated with Deoxycholic Acid co-treated with Chenodeoxycholic Acid co-treated with Glycodeoxycholic Acid co-treated with Glycocholic Acid] results in decreased expression of SCARB1 mRNA (PMID 32152650)
- [Glycochenodeoxycholic Acid co-treated with Deoxycholic Acid co-treated with Chenodeoxycholic Acid co-treated with Glycodeoxycholic Acid co-treated with Glycocholic Acid co-treated with Acetaminophen] results in decreased expression of SCD mRNA (PMID 33819548)
- [Glycochenodeoxycholic Acid co-treated with Deoxycholic Acid co-treated with Chenodeoxycholic Acid co-treated with Glycodeoxycholic Acid co-treated with Glycocholic Acid co-treated with Cyclosporine] results in decreased expression of SCD mRNA (PMID 33819548)
- [Glycochenodeoxycholic Acid co-treated with Deoxycholic Acid co-treated with Chenodeoxycholic Acid co-treated with Glycodeoxycholic Acid co-treated with Glycocholic Acid co-treated with nefazodone] results in decreased expression of SCD mRNA (PMID 33819548)
- [Glycochenodeoxycholic Acid co-treated with Deoxycholic Acid co-treated with Chenodeoxycholic Acid co-treated with Glycodeoxycholic Acid co-treated with Glycocholic Acid co-treated with Acetaminophen] results in decreased expression of SCP2 mRNA (PMID 33819548)
- [Glycochenodeoxycholic Acid co-treated with Deoxycholic Acid co-treated with Chenodeoxycholic Acid co-treated with Glycodeoxycholic Acid co-treated with Glycocholic Acid co-treated with Atazanavir Sulfate] results in decreased expression of SCP2 mRNA (PMID 33819548)
- [Glycochenodeoxycholic Acid co-treated with Deoxycholic Acid co-treated with Chenodeoxycholic Acid co-treated with Glycodeoxycholic Acid co-treated with Glycocholic Acid co-treated with Cyclosporine] results in decreased expression of SCP2 mRNA (PMID 33819548)
- [Glycochenodeoxycholic Acid co-treated with Deoxycholic Acid co-treated with Chenodeoxycholic Acid co-treated with Glycodeoxycholic Acid co-treated with Glycocholic Acid co-treated with nefazodone] results in decreased expression of SCP2 mRNA (PMID 33819548)
- [Glycochenodeoxycholic Acid co-treated with Deoxycholic Acid co-treated with Chenodeoxycholic Acid co-treated with Glycodeoxycholic Acid co-treated with Glycocholic Acid co-treated with Acetaminophen] results in increased expression of SDC2 mRNA (PMID 33819548)
- [Glycochenodeoxycholic Acid co-treated with Deoxycholic Acid co-treated with Chenodeoxycholic Acid co-treated with Glycodeoxycholic Acid co-treated with Glycocholic Acid co-treated with Atazanavir Sulfate] results in decreased expression of SDC2 mRNA (PMID 33819548)
- [Glycochenodeoxycholic Acid co-treated with Deoxycholic Acid co-treated with Chenodeoxycholic Acid co-treated with Glycodeoxycholic Acid co-treated with Glycocholic Acid co-treated with Cyclosporine] results in decreased expression of SDC2 mRNA (PMID 33819548)
- [Glycochenodeoxycholic Acid co-treated with Deoxycholic Acid co-treated with Chenodeoxycholic Acid co-treated with Glycodeoxycholic Acid co-treated with Glycocholic Acid co-treated with nefazodone] results in decreased expression of SDC2 mRNA (PMID 33819548)
- BAY 11-7085 inhibits the reaction [Chenodeoxycholic Acid results in increased expression of SELE mRNA] (PMID 16582018)
- SB 203580 inhibits the reaction [Chenodeoxycholic Acid results in increased expression of SELE mRNA] (PMID 16582018)
- [Acetaminophen co-treated with Glycochenodeoxycholic Acid co-treated with Deoxycholic Acid co-treated with Chenodeoxycholic Acid co-treated with Glycodeoxycholic Acid co-treated with Glycocholic Acid] results in decreased expression of SERPINA7 mRNA (PMID 34589561)
- [Tartrazine co-treated with Glycochenodeoxycholic Acid co-treated with Deoxycholic Acid co-treated with Chenodeoxycholic Acid co-treated with Glycodeoxycholic Acid co-treated with Glycocholic Acid] results in decreased expression of SERPINA7 mRNA (PMID 34589561)
- [Atazanavir Sulfate co-treated with Glycochenodeoxycholic Acid co-treated with Deoxycholic Acid co-treated with Chenodeoxycholic Acid co-treated with Glycodeoxycholic Acid co-treated with Glycocholic Acid] results in increased expression of SERPINE1 mRNA (PMID 32152650)
- [Cyclosporine co-treated with Glycochenodeoxycholic Acid co-treated with Deoxycholic Acid co-treated with Chenodeoxycholic Acid co-treated with Glycodeoxycholic Acid co-treated with Glycocholic Acid] results in increased expression of SERPINE1 mRNA (PMID 32152650)
- [Glycochenodeoxycholic Acid co-treated with Deoxycholic Acid co-treated with Chenodeoxycholic Acid co-treated with Glycodeoxycholic Acid co-treated with Glycocholic Acid co-treated with 6-hydroxy-5-((p- sulfophenyl)azo)-2-naphthalenesulfonic acid disodium salt] results in increased expression of SERPINE1 mRNA (PMID 33819548)
- [Glycochenodeoxycholic Acid co-treated with Deoxycholic Acid co-treated with Chenodeoxycholic Acid co-treated with Glycodeoxycholic Acid co-treated with Glycocholic Acid co-treated with Acetaminophen] results in increased expression of SERPINE1 mRNA (PMID 33819548)
- [Glycochenodeoxycholic Acid co-treated with Deoxycholic Acid co-treated with Chenodeoxycholic Acid co-treated with Glycodeoxycholic Acid co-treated with Glycocholic Acid co-treated with Tartrazine] results in increased expression of SERPINE1 mRNA (PMID 33819548)
- [Glycochenodeoxycholic Acid co-treated with Deoxycholic Acid co-treated with Chenodeoxycholic Acid co-treated with Glycodeoxycholic Acid co-treated with Glycocholic Acid co-treated with Triclosan] results in increased expression of SERPINE1 mRNA (PMID 33819548)
- [nefazodone co-treated with Glycochenodeoxycholic Acid co-treated with Deoxycholic Acid co-treated with Chenodeoxycholic Acid co-treated with Glycodeoxycholic Acid co-treated with Glycocholic Acid] results in increased expression of SERPINE1 mRNA (PMID 32152650)
- [Tartrazine co-treated with Glycochenodeoxycholic Acid co-treated with Deoxycholic Acid co-treated with Chenodeoxycholic Acid co-treated with Glycodeoxycholic Acid co-treated with Glycocholic Acid] results in increased expression of SERPINE2 mRNA (PMID 34589561)
- [Atazanavir Sulfate co-treated with Glycochenodeoxycholic Acid co-treated with Deoxycholic Acid co-treated with Chenodeoxycholic Acid co-treated with Glycodeoxycholic Acid co-treated with Glycocholic Acid] results in increased expression of SH3GLB1 mRNA (PMID 32152650)
- [Cyclosporine co-treated with Glycochenodeoxycholic Acid co-treated with Deoxycholic Acid co-treated with Chenodeoxycholic Acid co-treated with Glycodeoxycholic Acid co-treated with Glycocholic Acid] results in increased expression of SH3GLB1 mRNA (PMID 32152650)
- [nefazodone co-treated with Glycochenodeoxycholic Acid co-treated with Deoxycholic Acid co-treated with Chenodeoxycholic Acid co-treated with Glycodeoxycholic Acid co-treated with Glycocholic Acid] results in increased expression of SH3GLB1 mRNA (PMID 32152650)
- [Acetaminophen co-treated with Glycochenodeoxycholic Acid co-treated with Deoxycholic Acid co-treated with Chenodeoxycholic Acid co-treated with Glycodeoxycholic Acid co-treated with Glycocholic Acid] results in increased expression of SHISA2 mRNA (PMID 34589561)
- [Atazanavir Sulfate co-treated with Glycochenodeoxycholic Acid co-treated with Deoxycholic Acid co-treated with Chenodeoxycholic Acid co-treated with Glycodeoxycholic Acid co-treated with Glycocholic Acid] results in decreased expression of SLC10A1 mRNA (PMID 32152650)
